MNXR117594: 21S rRNA-uridine2819 uracil mutase

Reaction: a 21S rRNA pseudouridine 2819 = a uridine2819 in 21S rRNA
Mass and charge balanced.
EC numbers: 5.4.99.43 (21S rRNA pseudouridine(2819) synthase)

The same reaction in each source database:
- MetaCyc RXN-12498: a uridine2819 in 21S rRNA => a 21S rRNA pseudouridine 2819
- ModelSEED rxn22951 (21S rRNA-uridine2819 uracil mutase; 21S rRNA pseudouridine2819 synthase; Pus5p; RXN-12498.c): 21S-rRNA-uridine-2819 = 21S-rRNA-Pseudouridine-2819
